heme degradation I

Organisms with evidence: Cavia porcellus, Homo sapiens, Mus musculus
Source: MetaCyc

Identifier: PWY-5874
Pathway class: Heme Degradation
Expected taxonomic range: Eukaryota
References: PMID 8033927, 8799475, 8424666, 8631357, 14637193, 18338802, 10467099, 4378982, 3029864, 7929092

Summary:
The heme degradation pathway in animals ensures the recycling of iron. The first enzyme in this pathway, heme oxygenase 1, catayzes the opening of the tetrapyrrole macrocycle of heme b, forming biliverdin-IX-α, Fe2+, and carbon monoxide. The enzyme, which uses heme as both a substrate and a cofactor, has been purified from humans and crystalized [PMID 10467099].

biliverdin-IX-α is then reduced to bilirubin by biliverdin reductase. This cytosolic enzyme was originally discovered in Guinea pig liver [PMID 4378982], and has been characterized from several mammals, including rat and humans [PMID 8424666, 8631357]. Two forms of biliverdin-IX α reductase and two forms of biliverdin-IX β reductase have been purified from human liver [PMID 7929092].

Bilirubin is an erfective chain-breaking antioxidant in vitro [PMID 3029864], although has been questioned whether if fulfills this role in vivo [PMID 8033927]. Proposed roles for bilirubin in vivo include a scavenger of nitric oxide [PMID 14637193] and an endogenous modulator of neurotrophin redox signaling [PMID 18338802]. Bilirubin is secreted into the bile, and eventually excreted.

It should be noted that while most of the bilirubin in adult humans is the α form, it is the β form that predominates in fetal bile. Other enzymes are responsible for the degradation of the β form [PMID 7929092, 8799475]..

Reactions in order:
1. protoheme + 3 oxygen + 3 reduced [NADPH-hemoprotein reductase] + 2 H+ => (Z,Z)-biliverdin-IX α + Fe2+ + carbon monoxide + 3 oxidized [NADPH-hemoprotein reductase] + 3 H2O (EC 1.14.14.18; HEME-OXYGENASE-DECYCLIZING-RXN)
   enzyme: heme oxygenase [Homo sapiens], encoded by HMOX1 (P09601); cofactors: heme b
2. (Z,Z)-biliverdin-IX α + NAD(P)H + H+ => NAD(P)+ + (Z,Z)-bilirubin-IX α (EC 1.3.1.24; BILIVERDIN-REDUCTASE-RXN)
   enzyme: biliverdin reductase [Homo sapiens], encoded by BLVRA (P53004); cofactors: Zn2+; located in cytosol
3. UDP-α-D-glucuronate + (Z,Z)-bilirubin-IX α => C8-β-glucuronosyl-bilirubin-IX α + UDP (EC 2.4.1.17; RXN-19358)
   enzyme: bilirubin glucuronosyltransferase (C8 isomer-forming) [Homo sapiens], encoded by UGT1A4 (P22310)
4. UDP-α-D-glucuronate + C8-β-glucuronosyl-bilirubin-IX α => UDP + bis(β-glucosyluronate)bilirubin-IX α (EC 2.4.1.17; RXN-19360)
   enzyme: bilirubin glucuronoside glucuronosyltransferase [Homo sapiens], encoded by UGT1A4 (P22310)
5. UDP-α-D-glucuronate + (Z,Z)-bilirubin-IX α => C12-β-glucuronosyl-bilirubin-IX α + UDP (EC 2.4.1.17; RXN-19359)
   enzyme: bilirubin glucuronosyltransferase (C12 isomer-forming) [Homo sapiens], encoded by UGT1A4 (P22310)
   follows step 2
6. UDP-α-D-glucuronate + C12-β-glucuronosyl-bilirubin-IX α => UDP + bis(β-glucosyluronate)bilirubin-IX α (EC 2.4.1.17; RXN-19361)
   enzyme: bilirubin glucuronoside glucuronosyltransferase [Homo sapiens], encoded by UGT1A4 (P22310)

Genes (3): HMOX1, BLVRA, UGT1A4
